Neutral amino acid transporter B(0) (SLC1A5, UniProt Q15758)

Organism: Homo sapiens

Function:
Has a broad substrate specificity, a preference for zwitterionic amino acids, and a sodium-dependence. It accepts as substrates all neutral amino acids, including glutamine, asparagine, and branched-chain and aromatic amino acids, and excludes methylated amino acids, anionic amino acids, and cationic amino acids. Act as a cell surface receptor for feline endogenous virus RD114, baboon M7 endogenous virus and type D simian retroviruses

Transport:
L-Glutamine: Extracellular Space => Cytoplasm; transporter in Cell Membrane
L-Serine: Nervous System, Glial cell, Cytoplasm => Nervous System, Glial cell, Extracellular Space; transporter in Nervous System, Glial cell
D-Serine: Nervous System, Glial cell, Extracellular Space => Neuron, Cytosol; transporter in Nervous System, Neuron, Outer Membrane
L-Serine: Neuron, Extracellular Space => Neuron, Cytoplasm; transporter in Neuron, Cell Membrane